PurR regulon
Staphylococcus epidermidis ATCC 12228, RegPrecise 3

Biological process: Purine metabolism
Effector: 5-phosphoribosyl 1-pyrophosphate
Regulator family: PurR
Regulator locus tag: SE2287
Regulog: PurR - Staphylococcaceae
Regulator type: Transcription factor
Regulation mode: repressor
Size: 13 genes in 3 operons
Method: comparative genomics reconstruction; positions are relative to the first gene's start codon

Regulated operons:
Operon purE-purK-purC-purS-purQ-purL-purF-purM-purN-purH-purD
  Site: AAAAGACGTAAATT-(18)-AAAGTTCGATTTTT at -137 (score 9.3)
  purE (SE0762): phosphoribosylaminoimidazole carboxylase catalytic subunit
  purK (SE0763): phosphoribosylaminoimidazole carboxylase (EC:4.1.1.21)
  purC (SE0764): phosphoribosylaminoimidazole-succinocarboxamide synthase (EC:6.3.2.6)
  purS (SE0765): phosphoribosylformylglycinamidine synthase, PurS protein
  purQ (SE0766): phosphoribosylformylglycinamidine synthase I (EC:6.3.5.3)
  purL (SE0767): phosphoribosylformylglycinamidine synthase II (EC:6.3.5.3)
  purF (SE0768): amidophosphoribosyltransferase (EC:2.4.2.14)
  purM (SE0769): phosphoribosylformylglycinamidine cyclo-ligase (EC:6.3.3.1)
  purN (SE0770): phosphoribosylglycinamide formyltransferase (EC:2.1.2.2)
  purH (SE0771): phosphoribosylaminoimidazolecarboxamide formyltransferase (EC:2.1.2.3), IMP cyclohydrolase (EC:3.5.4.10)
  purD (SE0772): phosphoribosylamine--glycine ligase (EC:6.3.4.13)
Operon SE1593
  Site: TAGAAACGAACTTT-(18)-AATGTACAGTTTTT at -84 (score 7.9)
  SE1593: adenylosuccinate lyase (EC:4.3.2.2)
Operon folD
  Site: AAAAATCGAACTTT-(18)-AATTTACGTCTTTT at -113 (score 9.2)
  folD (SE0761): methylenetetrahydrofolate dehydrogenase (EC:1.5.1.5), methenyltetrahydrofolate cyclohydrolase (EC:3.5.4.9)
